MNXR109446: 4-hydroxy-3-methoxybenzoate:oxygen oxidoreductase

Reaction: NADH + O2 + vanillin = NAD(+) + vanillate + H2O
Mass and charge balanced.
Compounds:
- NADH (MNXM10; chebi:57945), C21H27N7O14P2, charge -2, SMILES NC(=O)C1=CN([C@@H]2O[C@H](COP(=O)([O-])OP(=O)([O-])OC[C@H]3O[C@@H](N4C=NC5=C4N=CN=C5N)[C@H](O)[C@@H]3O)[C@@H](O)[C@H]2O)C=CC1
- O2 (MNXM735438; chebi:15379), O2, charge 0, SMILES O=O
- vanillin (MNXM754; chebi:18346), C8H8O3, charge 0, SMILES COC1=CC(C=O)=CC=C1O
- NAD(+) (MNXM8; chebi:57540), C21H26N7O14P2, charge -1, SMILES NC(=O)C1=CC=C[N+]([C@@H]2O[C@H](COP(=O)([O-])OP(=O)([O-])OC[C@H]3O[C@@H](N4C=NC5=C4N=CN=C5N)[C@H](O)[C@@H]3O)[C@@H](O)[C@H]2O)=C1
- vanillate (MNXM982; chebi:16632), C8H7O4, charge -1, SMILES COC1=C(O)C=CC(C(=O)[O-])=C1
- H2O (WATER; mnx:WATER), H2O, charge 0, SMILES [H]O[H]
EC numbers: 1.2.3.9 (aryl-aldehyde oxidase)

The same reaction in each source database:
- KEGG R05273 (4-hydroxy-3-methoxybenzoate:oxygen oxidoreductase): Vanillate + NAD+ + H2O <=> 4-Hydroxy-3-methoxy-benzaldehyde + Oxygen + NADH + H+
- ModelSEED rxn03585 (4-Hydroxy-3-methoxybenzoate:oxygen oxidoreductase; R05273): NADH + O2 + Vanillin = H2O + NAD + Vanillate
